One subsystem of papla-GEM, a genome-scale metabolic model of Papiliotrema laurentii: 21 reactions and 20 genes.

reaction | equation | compartment | EC | gene rule | PMID
isocitrate dehydrogenase (NADP+), peroxisomal | isocitrate + NADP(+) → 2-oxoglutarate + CO2 + NADPH | peroxisome | 1.1.1.42 | PAPLA_03860 | -
ornithine decarboxylase | H+ + ornithine → CO2 + putrescine | cytoplasm | 4.1.1.17 | PAPLA_03730 | -
spermidine synthase | putrescine + S-adenosylmethioninamine → 5'-S-methyl-5'-thioadenosine + H+ + spermidine | cytoplasm | 2.5.1.16 | PAPLA_00423 or PAPLA_04405 | -
spermine synthase | S-adenosylmethioninamine + spermidine → 5'-S-methyl-5'-thioadenosine + H+ + spermine | cytoplasm | 2.5.1.22 | PAPLA_00423 or PAPLA_04405 | -
ribonucleotide reductase | ADP + TRX1 → dADP + H2O + TRX1 disulphide | cytoplasm | 1.17.4.1 | PAPLA_00211 or PAPLA_01944 or PAPLA_02335 | -
ribonucleotide reductase | ADP + TRX1 → dADP + H2O + TRX1 disulphide | nucleus | 1.17.4.1 | PAPLA_00211 or PAPLA_01944 or PAPLA_02335 | -
ribonucleotide reductase | CDP + TRX1 → dCDP + H2O + TRX1 disulphide | cytoplasm | 1.17.4.1 | PAPLA_00211 or PAPLA_01944 or PAPLA_02335 | -
ribonucleotide reductase | CDP + TRX1 → dCDP + H2O + TRX1 disulphide | nucleus | 1.17.4.1 | PAPLA_00211 or PAPLA_01944 or PAPLA_02335 | -
ribonucleotide reductase | GDP + TRX1 → dGDP + H2O + TRX1 disulphide | cytoplasm | 1.17.4.1 | PAPLA_00211 or PAPLA_01944 or PAPLA_02335 | -
ribonucleotide reductase | GDP + TRX1 → dGDP + H2O + TRX1 disulphide | nucleus | 1.17.4.1 | PAPLA_00211 or PAPLA_01944 or PAPLA_02335 | -
5-oxo-L-proline amidohydrolase (ATP-hydrolysing) | 5-oxoproline + ATP + 2 H2O → ADP + L-glutamate + phosphate | cytoplasm | 3.5.2.9 | PAPLA_05383 or PAPLA_06045 or PAPLA_06046 | -
gamma-glutamylcysteine synthetase | ATP + L-cysteine + L-glutamate → ADP + H+ + L-gamma-glutamyl-L-cysteine + phosphate | cytoplasm | 6.3.2.2 | PAPLA_03288 | -
glutathione synthetase | ATP + L-gamma-glutamyl-L-cysteine + L-glycine → ADP + glutathione + H+ + phosphate | cytoplasm | 6.3.2.3 | - | -
g-glutamyltransferase | glutathione + L-alanine → L-cysteinylglycine + L-gamma-glutamyl-L-alanine | cytoplasm | 2.3.2.2, 3.4.19.13 | PAPLA_02433 | -
glutathione gamma-glutamylaminopeptidase | glutathione + H2O ⇌ L-cysteinylglycine + L-glutamate | cytoplasm | 3.4.19.13 | PAPLA_04959 | -
glutathione peridoxase | 2 glutathione + hydrogen peroxide ⇌ glutathione disulfide + 2 H2O | cytoplasm | 1.11.1.15, 1.11.1.9 | PAPLA_03467 or PAPLA_06216 | -
glutathione oxidoreductase | glutathione disulfide + H+ + NADPH → 2 glutathione + NADP(+) | cytoplasm | 1.8.1.7 | PAPLA_00983 and PAPLA_05035 | -
isocitrate dehydrogenase (NADP) | isocitrate + NADP(+) → 2-oxoglutarate + CO2 + NADPH | cytoplasm | 1.1.1.42 | PAPLA_03860 | -
phosphogluconate dehydrogenase | 6-phospho-D-gluconate + NADP(+) → CO2 + D-ribulose 5-phosphate + NADPH | cytoplasm | 1.1.1.44 | PAPLA_02151 | -
thioredoxin reductase (NADPH) | H+ + NADPH + TRX1 disulphide → NADP(+) + TRX1 | mitochondrion | 1.8.1.7, 1.8.1.9 | (PAPLA_00513 and PAPLA_05920) or (PAPLA_00513 and PAPLA_05035) | -
isocitrate dehydrogenase | isocitrate + NADP(+) → 2-oxoglutarate + CO2 + NADPH | mitochondrion | 1.1.1.42 | PAPLA_03860 | -

Subsystem: Glutathione metabolism